# CACNA2D1-GRIN1 complex

Organism: Homo sapiens
Source: CORUM
Cell line: spinal cord
Purification: coimmunoprecipitation
Reference: PMID 29490268

Because alpha2delta-1 (CACNA2D1) does not affect neuronal function independently, it was critically important to identify the relevant interacting proteins that involve it in neuropathic pain and gabapentinoid actions. Cacna2d1 overexpression causes NMDAR-Mediated Pain Hypersensitivity. CACBA2D1 is essential for increased pre- and postsynaptic NMDAR activity in neuropathic pain. alpha2delta-1 (CACNA2D1), through its C-terminal domain, forms a heteromeric complex with NMDARs (GRIN1) to potentiate their synaptic trafficking and excitatory synaptic transmission and that interrupting the CACNA2D1-NMDAR interaction reverses the synaptic NMDAR hyperactivity associated with neuropathic pain.

Subunits (2):
- CACNA2D1 (calcium voltage-gated channel auxiliary subunit alpha2delta 1): Voltage-dependent calcium channel subunit alpha-2/delta-1
- GRIN1 (glutamate ionotropic receptor NMDA type subunit 1): Glutamate receptor ionotropic, NMDA 1

Synonyms: CAValpha2delta1-GLUN1 complex
Functions: regulation of hypersensitivity; ionotropic glutamate receptor binding; regulation of sensory perception of pain; regulation of trans-synaptic signaling
Drugs: Gabapentin binds to CACNA2D1 (PMID: 10455017). Gabapentin binding to CACNA2D1 interrupts CACNA2D1-GRIN1 interaction and reduces neuropathic pain. Gabapentinoids reduce neuropathic pain by inhibiting forward trafficking of CACNA2D1-GRIN1 complex (PMID: 35081351).
